# lupanine:cytochrome c-oxidoreductase (17-hydroxylating)
KEGG reaction R09938

Equation
Lupanine + 2 Ferricytochrome c + H2O <=> 17-Hydroxylupanine + 2 Ferrocytochrome c + 2 H+

Compounds
  H2O (C00001, H2O)
  H+ (C00080, H)
  Ferricytochrome c (C00125, C42H44FeN8O8S2R4)
  Ferrocytochrome c (C00126, C42H44FeN8O8S2R4)
  Lupanine (C10772, C15H24N2O)
  17-Hydroxylupanine (C20233, C15H24N2O2)

Substrate-product pairs
  Ferricytochrome c / Ferrocytochrome c (RC00016)
  Lupanine / 17-Hydroxylupanine (RC02734)

Enzymes
  lupanine 17-hydroxylase (cytochrome c) (EC 1.17.2.2)

Cross-references
  RHEA: 32646
